iAT_PLT_636: Transport, Endoplasmic Reticular
Organism: Homo sapiens
15 reactions and 1 gene.

1. Thromboxane A2 intracellular transport (TXA2tr)
   Thromboxane A2 [cytosol] ⇌ Thromboxane A2 [endoplasmic reticulum]

2. Phosphate transport, endoplasmic reticulum (PIter)
   Phosphate [endoplasmic reticulum] ⇌ Phosphate [cytosol]
   Genes: SLC37A4

3. Glucose transport, endoplasmic reticulum (GLCter)
   D-Glucose [cytosol] ⇌ D-Glucose [endoplasmic reticulum]

4. Glucuronate endoplasmic reticular transport (GLCURter)
   D-Glucuronate [cytosol] → D-Glucuronate [endoplasmic reticulum]

5. O2  transport  endoplasmic reticulum (O2ter)
   O2 [cytosol] ⇌ O2 [endoplasmic reticulum]

6. Glucose 6 phosphate endoplasmic reticular transport via diffusion (G6Pter)
   D-Glucose 6-phosphate [cytosol] ⇌ D-Glucose 6-phosphate [endoplasmic reticulum]
   Genes: SLC37A4

7. NADP transporter, endoplasmic reticulum (NADPtru)
   NADP+ [endoplasmic reticulum] → NADP+ [cytosol]

8. NADPH transporter, endoplasmic reticulum (NADPHtru)
   NADPH [cytosol] → NADPH [endoplasmic reticulum]

9. Glutathione transport via diffusion (GTHRDtr)
   Reduced glutathione [cytosol] ⇌ Reduced glutathione [endoplasmic reticulum]

10. Intracellular transport (ARACHDtr)
   Arachidonic acid [cytosol] ⇌ Arachidonic acid [endoplasmic reticulum]

11. Intracellular transport (GLUtr)
   L-Glutamate [cytosol] ⇌ L-Glutamate [endoplasmic reticulum]

12. L-gulonate endoplasmic reticular export (GULNter)
   L-gulonate [endoplasmic reticulum] → L-gulonate [cytosol]

13. Leukotriene intracellular transport (LEUKTRD4tr)
   Leukotriene D4 ER [cytosol] ⇌ Leukotriene D4 ER [endoplasmic reticulum]

14. Leukotriene intracellular transport (LEUKTRA4tr)
   Leukotriene A4 cytosol [cytosol] ⇌ Leukotriene A4 cytosol [endoplasmic reticulum]

15. H transporter, endoplasmic reticulum (Htr)
   H+ [cytosol] ⇌ H+ [endoplasmic reticulum]